UPK3B (uroplakin 3B)
Signalling relations curated in SPIKE. Organism: Homo sapiens.

Interacts with: CASP8 [PMID 11260720]